Possible Homo sapiens genes, matched automatically to the figure's text: PRIMPOL, DDT, PCNA

Caption: PrimPol-dependent repriming of stalled replication intermediates. (A) PrimPol-mediated repriming can assist in resolving fork stalling after many different kinds of lesions, including CTNAs, bulky lesions such as those generated by UV light, G-4 quadruplexes, R-loops, and intra/interstrand crosslinks. PrimPol can also be utilised when low dNTPs pools cause fork stalling. Additionally, the absence or loss of an alternative DDT pathway, such as fork reversal, can lead to the deployment of a PrimPol-dependent pathway. (B) Replication fork uncoupling occurs when lesions, or other sources of replication stress, transiently stall the replicative polymerase without impeding the rest of the replisome. This uncoupling generates stretches of ssDNA onto which RPA can bind. (C) PrimPol (pink oval) can be recruited to these tracts of RPA bound ssDNA to facilitate the restart of the uncoupled fork by repriming. From here, the replicative polymerase will take over to complete synthesis. The repriming depicted here occurs on the leading strand, with lagging strand machinery omitted for clarity.
Paper: Repriming DNA synthesis: an intrinsic restart pathway that maintains efficient genome replication. Lewis J Bainbridge, et al. Nucleic Acids Res. 2021 May 21;49(9):4831-4847. PMC8136793, F3
Pathway figure: Repriming DNA synthesis: an intrinsic restart pathway that maintains efficient genome replication
